Organism: Saccharomyces cerevisiae S288c
Source: YEASTRACT+
Targets: 395 genes: 100 with DNA binding evidence, 306 with expression evidence, 11 with both
Sign: positive means that the factor raises the gene's expression

ChIP (direct evidence; Yoon 2004, PMID 15289616). Strain S288c. Condition: cells grown in synthetic medium without arginine, treated with sulfometuron methyl (induction of Gcn4 synthesis by isoleucine-valine starvation). Genes bound (1):
ARG1

Chip-on-chip (direct evidence; Harbison 2004, PMID 15343339). Strain S288c. Condition: YPD medium; mid-log phase. Genes bound (12):
YCR018C-A, MAK32, YDR048C, GPI17, RML2, YJL175W, SNI445, ARG8, YOR302W, CPA1, DIP5, YDR210C-D

Chip-on-chip (direct evidence; Harbison 2004, PMID 15343339). Strain S288c. Condition: SC medium; mid-log phase. Genes bound (10):
YHP1, PPN1, ARG56, EPL1, BUD27, EIS1, HOF1, SGO1, CUP9, ARG3

Chip-on-chip (direct evidence; Harbison 2004, PMID 15343339). Strain S288c. Genes bound (1):
YDR210C-D

Chip-on-chip (direct evidence; Workman 2006, PMID 16709784). Strain S288c. Genes bound (4):
ARG56, EPL1, BUD27, ARG8

EMSA (direct evidence; Messenguy 1991, PMID 2017180). Strain S288c. Condition: in vitro. Genes bound (4):
ARG56, CAR2, CAR1, ARG3

lacZ - wt vs mutant promoter sequence (direct evidence; Kovari 1993, PMID 8212891). Strain S288c. Genes bound (1):
CAR1

Chip-on-chip (direct evidence; Lee 2002, PMID 12399584). Strain S288c. Condition: YPD medium; mid-log phase. Genes bound (89):
RIF1, YCR018C-A, MAK32, CDC50, RPL35A, GID12, ATG9, RPL31A, BDF2, YDR042C, VMS1, YDR131C, SIR4, PEX5, ESC2, CTS2, YDR433W, GPI17, RSM28, VPS3, RML2, ECM10, PRE1, GCD11, MOT2,
ARG56, MRX1, YCK3, YER135C, EPL1, BUD27, ERG26, TAM41, ENV11, NOP7, CLB1, PSD2, BUB1, SLH1, LRP1, RPL17B, YJL175W, SAP185, AIM25, MIA40, PSG1, HSP104, DNM1, YLR287C, MET17,
ORM2, ARG81, ATP25, MRPL24, RPL36A, GUA1, TRM732, DSL1, LSM7, SPC98, SNI445, BDP1, PYP1, PPM2, ARG8, MSN1, IRA2, PHO80, DNL4, NOC2, RPB10, FSH3, RAX1, YOR302W, CPA1,
DIM1, DIP5, NAN1, RNY1, RFT1, YPK3, SIP4, ARG3, SNR37, SNR55, SNR61, SNR67, SNR71, YNCJ0001C

lacZ - wt vs TF mutant (indirect evidence; Turner 2002, PMID 12024015). Strain S288c. Condition: cells grown in rich medium (ariginine-repressing conditions). Genes negatively regulated (1):
ARG1

 (Dubois 1991, PMID 2005902). Strain S288c. Genes regulated, sign not stated (1):
ARG56

NanoString wt vs TF mutant (indirect evidence; Baker 2013, PMID 24092741). Strain S288c. Condition: YPD. Genes negatively regulated (1):
SAG1

NanoString wt vs TF mutant (indirect evidence; Baker 2013, PMID 24092741). Strain S288c. Condition: YPD. Genes positively regulated (2):
CAR2, CAR1

Enzyme activity - wt vs mutant promoter sequence (indirect evidence; Dubois 1997, PMID 9065690). Strain S288c. Condition: Nitrogen starvation. Genes positively regulated (1):
CAR1

Microarray analysis - WT vs TF Deletion (indirect evidence; Reimand 2010, PMID 20385592). Strain BY4741; S288C; R1158. Condition: Standard YPD conditions Dataset ewxtracted from The Longhorn Array Database (LAD). Transcription factor gene deletion. Genes positively regulated (172):
OPY1, MAK5, SUP45, TYR1, RRP7, ARE1, YCR050C, MRX19, SNQ2, TRM1, ACL4, ATC1, TLD1, RNH202, RRP45, SVF1, SBE2, DXO1, RAD23, EDC3, GCD11, SMB1, VHR2, MET6, YFL068W,
YFR006W, CDC14, TAF6, NSA1, AFT1, SDS23, DBF2, YGR117C, ENP2, RBG2, ZPR1, APL6, YHL050C, ERG11, YCK1, CRP1, DBP8, UTP9, RPN10, YHR214W-A, YHR219W, YIL059C, TIM44, NUC1, ASF1,
GZF3, TAH11, KCH1, MOG1, BAT2, OAC1, STB6, ELM1, TCD2, TRM2, LAS1, DPS1, SED5, MLO50, ICT1, ERG27, DIP2, ACE2, TOS4, MMR1, PWP1, NOP56, SFH1, GAS2, BUD8,
ILV5, CSR1, REH1, MAG2, CAR2, FPR4, SST2, PDP3, UTP14, POB3, ERG6, CDC5, ARP9, MSN2, ERB1, UTP15, RRB1, MME1, SPT21, SSO2, RTP1, GYL1, CLN1, DML1, ERG8,
RNA1, FAA4, FCP1, NGL2, HAS1, STB1, CLA4, PUS4, PDR17, CSL4, IPI3, RHO5, PGA1, DMA2, MET4, MKS1, GCD10, SFB2, BCL1, SEC12, DBP6, HRP1, MCH4, PAP2, WSC3,
NDJ1, MDM20, NOP12, SIL1, IFM1, CSI2, HST3, BUB3, EXO1, HIR2, WHI2, ETT1, NOB1, CDC21, UFE1, MRPL23, BFR1, MRM1, NOC2, WTM2, MKK1, GCD1, YTM1, FRT1, MIP1,
MSC6, PRT1, NDD1, ATF1, YRF1-7, YPL245W, TFB2, PEX25, CAR1, NOG1, SEN54, RGL1, TIM50, SWI1, PIN4, NCL1, YBR012C, ORC2, UTP18, MTR4, GYP6, YEL076C

Microarray analysis - WT vs TF Deletion (indirect evidence; Reimand 2010, PMID 20385592). Strain BY4741; S288C; R1158. Condition: Standard YPD conditions Dataset ewxtracted from The Longhorn Array Database (LAD). Transcription factor gene deletion. Genes negatively regulated (133):
SSE2, YPC1, OM14, YCL042W, GLK1, CWH36, HSP30, RPS14A, RPP1B, RPP1A, YET3, COX9, RPS29B, STP4, ATP16, PST1, RPS13, TPS2, YDR154C, SDH4, YDR222W, PMP3, ATP5, GRX2, PMP2,
KRE29, HMF1, RGI1, ARG56, SPI1, YER158C, IGD1, ROG3, YGL188C, COX4, LIF1, PRM8, STF2, YGR064W, TPO2, YGR139W, YGR182C, QCR9, TRX2, SOL4, RIE1, AIM17, QCR10, RPS27B, ARO9,
AIM19, MMF1, APQ12, NRE1, QCR8, ROQ1, YJL017W, CYC1, TMH11, TIM8, ACP1, CWP2, YET1, SFK1, RPL14A, SDH2, HSP104, POM33, YEH1, CCW12, YPS3, TFS1, SYM1, YLR252W, GSY2,
RPS28B, YLR297W, TMA10, YLR374C, STP3, COX8, NDI1, TSL1, YML084W, ATP18, MSS1, RCH1, ISF1, YMR084W, YMR103C, YPK2, GAT2, NDE1, YMR181C, GAD1, COX7, YMR315W, NNR1, CHS1, YGP1,
FPR1, TOM7, COX5A, CIT1, YNR066C, CSS3, ARG8, ATP19, INP54, ARG1, ATG40, MCP1, HRK1, TPO4, YOR302W, CPA1, ATP15, YPL247C, YPL142C, YDC1, CIP1, YOP1, RPL43A, YPR044C, MDM36,
YAL045C, UIP3, KTD1, RPL23A, YRO2, ARG3, NET1, UBX6

Regulon: ARG80 regulon
Systematic name: YMR042W
Product: Arg80p
